Reaction catalysed:
- 4-chlorobenzoyl-CoA + chloride + NADP(+) = 2,4-dichlorobenzoyl-CoA + NADPH
Rhea reactions: 4-chlorobenzoyl-CoA + chloride + NADP(+) = 2,4-dichlorobenzoyl-CoA + NADPH (RHEA:23076)

This is EC 1.21.1.2, 2,4-dichlorobenzoyl-CoA reductase.
Class: Oxidoreductases (EC 1.-.-.-) > Catalyzing the reaction X-H + Y-H = 'X-Y' (EC 1.21.-.-) > With NAD(+) or NADP(+) as acceptor (EC 1.21.1.-)
Comments:
- The enzyme, characterized from Corynebacterium strains able to grow on 2,4-dichlorobenzoate, forms part of the 2,4-dichlorobenzoate degradation pathway.
- Formerly EC 1.3.1.63.
